Reaction: H2O + 2-Hydroxy-6-oxo-6-ethyl-2,4-dienoate <-> Propanoate + 2-Hydroxy-2,4-pentadienoate (SABIO-RK)

Burkholderia xenovorans: 2,6-dioxo-6-phenylhexa-3-enoate hydrolase (EC 3.7.1.8). Source: Purification and Preliminary Characterization of a Serine Hydrolase Involved in the Microbial Degradation of Polychlorinated Biphenyls (PMID 9722515).
  H2O + 2-Hydroxy-6-oxo-6-ethyl-2,4-dienoate => Propanoate + 2-Hydroxy-2,4-pentadienoate; rate law Michaelis-Menten; recombinant; pH 7.5, 24.9 °C; concentration(2-Hydroxy-6-oxo-6-ethyl-2,4-dienoate) 1e-05 M, kcat/Km(2-Hydroxy-6-oxo-6-ethyl-2,4-dienoate) 1.6e+06 ± 1e+05 M^-1 s^-1, kcat 6.7 ± 0.2 s^-1, Km(2-Hydroxy-6-oxo-6-ethyl-2,4-dienoate) 4.1e-06 ± 3e-07 M
Pseudomonas putida: Carboxylic ester hydrolases (EC 3.1.1).
  2-Hydroxy-6-oxo-6-ethyl-2,4-dienoate + H2O => 2-Hydroxy-2,4-pentadienoate + Propanoate; rate law Michaelis-Menten; recombinant; pH 7.5, 24.9 °C; concentration(2-Hydroxy-6-oxo-6-ethyl-2,4-dienoate) 1e-05 M, kcat/Km(2-Hydroxy-6-oxo-6-ethyl-2,4-dienoate) 9e+06 ± 5e+05 M^-1 s^-1, kcat 14 ± 0.2 s^-1, Km(2-Hydroxy-6-oxo-6-ethyl-2,4-dienoate) 1.5e-06 ± 9e-08 M